Inhibition of autophagy by the IGF-1 signaling pathway
Exploring the potential regulation of DUOX in thyroid hormone‑autophagy signaling via IGF‑1 in the skeletal muscle (Review). Andreas Adiwinata Then, et al. Biomed Rep. 2025 Mar;22(3). PMC11704872, F3

Inhibition of autophagy by the IGF-1 signaling pathway. The interaction of IGF-1 with its receptor IGF-1R initiates a sophisticated signaling cascade. In the initial phase, IRS1/2 phosphorylation occurs, subsequently activating downstream pathways, including PI3K, AKT and S6K. PI3K activates the lipid molecules PIP2 and PIP3, with PIP3 further activating PDK1. Activated PDK1 then phosphorylates and activates AKT. This phosphorylation inhibits TSC1/TSC2 and GSK-3β, preventing their interaction with Rheb, thereby activating mTORC1. Activated mTORC1 stimulates S6K, which reduces the number of autophagolysosome and inhibits 4EBP1, a translational regulator, thereby enhancing protein synthesis. Furthermore, mTORC1-mediated inhibition of ULK1/2 decreased autophagosome synthesis. IGF-1 also activates the MAPK signaling pathway, which includes She, Ras, Raf and ERK1/2. The phosphorylation of ERK1/2 promotes cell survival by activating mTORC1 within the nucleus. IGF-1, insulin-like growth factor 1; IRS1/2, insulin receptor substrate 1 and 2; S6K, ribosomal S6 kinase; PIP, phosphatidylinositol 4,5-bisphosphate; PDK1, 3-phosphoinositide-dependent protein kinase-1; TSC, Tuberous Sclerosis Complex; GSK-3β, glycogen synthase kinase 3 beta; mTORC1, mTOR-complex 1; 4EBP1, eukaryotic translation initiation factor 4E-binding protein 1; ULK, Unc-51-like kinase; She, Src homology 2 domain containing E; AMPK, 5' AMP-activated protein kinase

Automatic matches of the figure's words to Homo sapiens gene names (unchecked): PDK1, IGF1, IGF2, IGF1R, IRS2, IRS1, DEPTOR, TSC1, TSC2, BAD, RHEB, ULK2, ULK1
